TMED10 (transmembrane emp24-like trafficking protein 10 (yeast))
Signalling relations curated in SPIKE. Organism: Homo sapiens.

- Interacts with: PSEN1 (Y2H) [PMID 17145710]; TRAF6 (IP) [PMID 17353931]; TMED2 (Y2H) [PMID 16641999, 17145710]; FTSJ1 (IP) [PMID 17353931]; TBC1D8 (IP) [PMID 16641999]; PSENEN (Y2H) [PMID 16641999, 17145710]; BCAR3 (IP) [PMID 17353931]; NCSTN (Y2H) [PMID 16641999, 17145710]; GSTK1 (IP) [PMID 17353931]